rnasel3 (ZFIN:ZDB-GENE-050809-5)
GO-CAM causal activity model. Organism: Danio rerio.

Annotated activities:
- rnasel3 has RNA binding [curator inference: PMID 17347156]
- rnasel3 has RNA nuclease activity [direct assay: PMID 18508078]
- rnasel3 acts causally upstream of or within defense response to Gram-negative bacterium [direct assay: PMID 17347156]
- rnasel3 acts causally upstream of or within defense response to Gram-positive bacterium [direct assay: PMID 17347156]